Candidate Homo sapiens genes, from OCR of the figure and alias matching: NPAT, EPB41, ELSPBP1

Caption: Simplified 2-decarboxybetanin biosynthetic pathway generated by KEGG enrichment analysis in P. novae-zelandiae. E1: 3-deoxy-7-phosphoheptulonate synthase [EC:2.5.1.54]; E2: 3-dehydroquinate synthase [EC:4.2.3.4]; E3: 6-deoxy-5-ketofructose-1-phosphate synthase [EC:2.2.1.11]; E4: 2-amino-3,7-dideoxy-D-threo-hept-6-ulosonate synthase [EC: 2.2.1.10]; E5: 3-dehydroquinate synthase II [EC:1.4.1.24]; E6: 3-dehydroquinate dehydratase I [EC:4.2.1.10]; E7: shikimate dehydrogenase [EC:1.1.1.25]; E8: tyrosinase [EC:1.14.18.1]; E9: aromatic-L-amino-acid decarboxylase [EC:4.1.1.28]; E10: catechol O-methyltransferase [EC:2.1.1.6]; E11: 4, 5-DOPA dioxygenase extradiol [EC:1.13.11.-]; E12: cyclo-DOPA 5-O-glucosyltransferase [EC:2.4.1.-]; E13: betanidin 5-O-glucosyltransferase [EC:2.4.1.-]; E14: betanidin 6-O-glucosyltransferase [EC:2.4.1.-]
Paper: Feasibility and transcriptomic analysis of betalain production by biomembrane surface fermentation of Penicillium novae-zelandiae. Hailei Wang, et al. AMB Express. 2018;8:4. PMC5758489, Fig. 6
Pathway figure: Simplified 2-decarboxybetanin biosynthetic pathway generated by KEGG enrichment analysis in P
